EC 2.7.7.36: aldose-1-phosphate adenylyltransferase

Other names: ADP-aldose phosphorylase; ADP-sugar phosphorylase; sugar-1-phosphate adenylyltransferase
Class: Transferases (EC 2.-.-.-) > Transferring phosphorus-containing groups (EC 2.7.-.-) > Nucleotidyltransferases (EC 2.7.7.-)
Reaction catalysed:
- ADP + alpha-D-aldose 1-phosphate = phosphate + ADP-aldose
